Organism: Arabidopsis thaliana
Source: UbiBrowser, known E3 ligase substrates

Substrates (4):
- DRIP1 (DREB2A-interacting protein 1): PMID 29089392
- DRIP2 (DREB2A-interacting protein 2): PMID 29089392
- HSP90-5: PMID 31481192
- LOS2 (Enolase): PMID 23952686

E3 family: Other
E3 ubiquitin ligase: SAP5 (A20/AN1-like zinc finger family protein)
